Plata2010_P_falciparum_iTH366 (BioModels MODEL1007060000): genome-scale metabolic model of Plasmodium falciparum
Publication: PMID 20823846, PMID 20823846, PMID 20823846
This is the genome-scale metabolic network of Plasmodium falciparum described in the article:
Reconstruction and flux-balance analysis of the Plasmodium falciparum metabolic network.
Plata G, Hsiao TL, Olszewski KL, Llinás M, Vitkup D.; Mol Syst Biol. 2010 Sep 7;6:408.; PmID: 20823846 , DOI: 10.1038/msb.2010.60
Genome-scale metabolic reconstructions can serve as important tools for hypothesis generation and high-throughput data integration. Here, we present a metabolic network reconstruction and flux-balance analysis (FBA) of Plasmodium falciparum, the primary agent of malaria. The compartmentalized metabolic network accounts for 1001 reactions and 616 metabolites. Enzyme-gene associations were established for 366 genes and 75% of all enzymatic reactions. Compared with other microbes, the P. falciparum metabolic network contains a relatively high number of essential genes, suggesting little redundancy of the parasite metabolism. The model was able to reproduce phenotypes of experimental gene knockout and drug inhibition assays with up to 90% accuracy. Moreover, using constraints based on gene-expression data, the model was able to predict the direction of concentration changes for external metabolites with 70% accuracy. Using FBA of the reconstructed network, we identified 40 enzymatic drug targets (i.e. in silico essential genes), with no or very low sequence identity to human proteins. To demonstrate that the model can be used to make clinically relevant predictions, we experimentally tested one of the identified drug targets, nicotinate mononucleotide adenylyltransferase, using a recently discovered small-molecule inhibitor.
To make this model SBML compliant, the unit for the FLUX_VALUE parameters had to be changed from mmole per gramm dry weight per hour to mmole per hr. To change the model back to its original form, either alter the unit definition of the unit mmol_per_hr accordingly or replace mmol_per_hr by mmol_per_gDW_per_hr in all reactions.

The model has 1001 reactions, 1025 metabolites and 366 genes. Metabolites by compartment: cytosol 536, extraorganism 271, apicoplast 135, mitochondria 83.

Subsystems (reactions, genes):
- Lipids PhosphatidyletanolaminePhosphatidylserineMetabolism: 150, 33
- Lipids UtilizationPhospholipids: 130, 30
- Exchange: 110, 0
- Lipids FattyAcidSynthesis: 98, 33
- Lipids PhosphatidylcholineMetabolism: 91, 12
- Nucleotides PurineMetabolism: 77, 29
- Transport: 55, 7
- Transport AP: 50, 2
- Transport MT: 50, 12
- Nucleotides PyrimidineMetabolism: 35, 29
- Transport aa: 33, 6
- Carbohydrates Glycolysis: 25, 21
- AminoAcids MetPolyamineMetabolism: 23, 12
- Carbohydrates PyruvateMetabolism: 22, 25
- Lipids PhosphatidylethanolaminePhosphatidylserineMetabolism: 22, 0
- Lipids SphingomyelinCeramideMetabolism: 20, 20
- Transport base: 20, 5
- Lipids DolicholMetabolism: 17, 7
- Redox RedoxMetabolism: 15, 17
- Cofactors FolateBiosynthesis: 15, 11
- Cofactors PorphyrinMetabolism: 15, 9
- AminoAcids GluMetabolism: 14, 13
- Carbohydrates PentosePhosphateCycle: 14, 10
- Others MitochondrialTCACycle: 13, 18
- Lipids InositolPhosphateMetabolism: 13, 8
- Lipids IsoprenoidsMetabolism: 12, 10
- Transport lipid: 12, 0
- Transport cofactor: 11, 4
- AminoAcids LeuIleValMetabolism: 10, 11
- Others MitochondrialElectronFlow: 10, 15
- Cofactors UbiquinoneMetabolism: 10, 4
- Lipids: 10, 0
- Cofactors ShikimateBiosynthesis: 9, 4
- Cofactors VitB6Metabolism: 9, 3
- Lipids TerpenoidMetabolism: 9, 5
- AminoAcids ArgProMetabolism: 8, 8
- AminoAcids NitrogenMetabolism: 8, 7
- Carbohydrates MannoseFructoseMetabolism: 8, 6
- AminoAcids AsnAspMetabolism: 7, 8
- Carbohydrates AminosugarsMetabolism: 7, 8
- AminoAcids GlySerMetabolism: 7, 10
- AminoAcids PheTyrMetabolism: 7, 9
- Cofactors NicotinateNicotinamideMetabolism: 7, 5
- Cofactors ThiamineMetabolism: 7, 7
- Lipids GPIAnchorBiosynthesis: 7, 3
- Cofactors CoABiosynthesis: 6, 8
- Redox MitochondrialAntioxidantSystem: 6, 7
- Cofactors RiboflavinMetabolism: 5, 3
- AminoAcids SelenocysteineMetabolism: 4, 4
- AminoAcids LysMetabolism: 4, 4
- AminoAcids tRNA: 4, 4
- Reactions with no subsystem: 2, 0
- Ion: 1, 0
- Others BiosynthesisCytochrome: 1, 3
- Others PropionateMetabolism: 1, 1
- Transport cofactpr: 1, 0
- Hemoglobin digestion: 1, 0

Biomass reaction biomass: 0.000223 10 Formyltetrahydrofolate [cytosol] + 0.000223 2 Octaprenyl 6 hydroxyphenol [mitochondria] + 0.1364 L Alanine [cytosol] + 0.000223 S Adenosyl L methionine [cytosol] + 0.1349 L Arginine [cytosol] + 0.6245 L Asparagine [cytosol] + 0.2994 L Aspartate [cytosol] + 60.01 ATP_C10H12N5O13P3 [cytosol] + 0.000576 Coenzyme A [cytosol] + 0.0437 CTP_C9H12N3O14P3 [cytosol] + 0.0674 L Cysteine [cytosol] + 0.02721 dATP_C10H12N5O12P3 [cytosol] + 0.00655 dCTP_C9H12N3O13P3 [cytosol] + 0.00655 dGTP_C10H12N5O13P3 [cytosol] + 0.02721 dTTP_C10H13N2O14P3 [cytosol] + 0.000223 Flavin adenine dinucleotide oxidized [cytosol] + 0.007106 Fe2_Fe [cytosol] + 0.007106 Fe3_Fe [cytosol] + 0.1353 L Glutamine [cytosol] + 0.3505 L Glutamate [cytosol] + 0.1827 Glycine_C2H5NO2 [cytosol] + 0.06241 GTP_C10H12N5O14P3 [cytosol] + 54.462 H2O_H2O [cytosol] + 0.1063 L Histidine [cytosol] + 0.3566 L Isoleucine [cytosol] + 0.3405 L Leucine [cytosol] + 0.5124 L Lysine [cytosol] + 0.1019 L Methionine [cytosol] + 0.000223 5 10 Methylenetetrahydrofolate [cytosol] + 0.001831 Nicotinamide adenine dinucleotide [cytosol] + 0.000447 Nicotinamide adenine dinucleotide phosphate [cytosol] + 0.011843 Ammonium_H4N [cytosol] + 0.12342 phosphatidylethanolamine_C3740H7244N100O800P100 [cytosol] + 0.1481 Phosphatidylcholine_C4040H7844N100O800P100 [cytosol] + 0.0519 holesterol_C27H46O [extraorganism] + 0.1823 L Phenylalanine [cytosol] + 0.000223 Protoheme_C34H30FeN4O4 [mitochondria] + 0.1085 L Proline [cytosol] + 0.000223 Pyridoxal 5 phosphate [cytosol] + 0.000223 Riboflavin_C17H20N4O6 [cytosol] + 0.3055 L Serine [cytosol] + 0.003948 Sulfate_O4S [cytosol] + 0.000223 5 6 7 8 Tetrahydrofolate [cytosol] + 0.000223 Thiamine diphosphate [cytosol] + 0.2045 L Threonine [cytosol] + 0.02095 L Tryptophan [cytosol] + 0.1379 L Tyrosine [cytosol] + 0.2219 UTP_C9H11N2O15P3 [cytosol] + 0.203 L Valine [cytosol] + 0.0479 Putrescine_C4H14N2 [cytosol] + 0.00959 Spermidine_C7H22N3 [cytosol] => 59.81 ADP_C10H12N5O10P2 [cytosol] + 59.81 H_H [cytosol] + 59.806 Phosphate_HO4P [cytosol] + 0.7739 Diphosphate_HO7P2 [cytosol]